MIBiG BGC0002296: vatiamide A, vatiamide B, vatiamide C, vatiamide D and 2 more

Organism: Moorena producens ASI16Jul14-2 (NCBI taxon 2546228)
Biosynthetic class: NRPS, Type I; PKS
Locus: MK618714.1, positions 1-97932. Evidence linking the locus to the compound: Enzymatic assays
Annotation: completeness unknown, quality questionable.

Compounds
- vatiamide A: SMILES C#CCCCC(=CCl)CC[C@@H](C)C=CCCC(=O)N(C)[C@@H](CC1=CC=C(OC)C=C1)C(=O)OC; database ids npatlas:NPA025670
- vatiamide B: SMILES COC(=O)[C@H](CC1=CC=C(OC)C=C1)N(C)C(=O)CCC=C[C@H](C)CCC(=CCl)CCCC#CBr; database ids npatlas:NPA025671
- vatiamide C: SMILES C#CCCCC(=CCl)CC[C@@H](C)C=CCCC(=O)NCC1(O)OC(CC2CC(OC)=CC(=O)O2)CC(OC)C1C; database ids npatlas:NPA025672
- vatiamide D: SMILES COC1=CC(=O)OC(CC2CC(OC)C(C)C(O)(CNC(=O)CCC=C[C@H](C)CCC(=CCl)CCCC#CBr)O2)C1; database ids npatlas:NPA025673
- vatiamide E: SMILES C#CCCCC(=CCl)CC[C@@H](C)C=CCCC(=O)N[C@H](C)C(=O)N(C)[C@H](C(N)=O)C(C)C; database ids npatlas:NPA025674
- vatiamide F: SMILES CC(C)[C@@H](C(N)=O)N(C)C(=O)[C@@H](C)NC(=O)CCC=C[C@H](C)CCC(=CCl)CCCC#CBr; database ids npatlas:NPA025675

Assembly line
Modules named Unk have no recorded position, so they may be out of order or listed twice.
Module Unk01 on QCP68969.1 (NRPS type1): adenylation selecting tyrosine [Structure-based inference [PMID 31071229]]
Module Unk02 on QCP68976.1 (NRPS type1): adenylation selecting alanine [Structure-based inference [PMID 31071229]]
Module Unk03 on QCP68971.1 (NRPS type1): adenylation selecting valine [Structure-based inference [PMID 31071229]]
Module Unk04 on QCP68975.1 (NRPS type1): adenylation selecting glycine [Structure-based inference [PMID 31071229]]

Genes, in cluster order
- QCP68979.1: VatA. predicted role: biosynthetic, additional; domain order CAL_domain
- QCP68985.1: VatB
- QCP68990.1: VatC. predicted role: biosynthetic, additional; domain order PP-binding
- QCP68978.1: VatD
- QCP68972.1: VatE. predicted role: biosynthetic; domain order PKS_KS(Hybrid-KS) - PKS_AT - Hal - ACP_beta - ACP_beta - ACP_beta
- QCP68993.1: VatF. predicted role: biosynthetic, additional; domain order PP-binding
- QCP68982.1: VatG. predicted role: biosynthetic; domain order PKS_KS(Enediyne-KS)
- QCP68981.1: VatH. predicted role: biosynthetic; domains Chal_sti_synt_N
- QCP68980.1: VatI
- QCP68987.1: VatJ. predicted role: biosynthetic, additional; domain order ECH
- QCP68965.1: VatK. predicted role: biosynthetic; domain order ECH - PKS_ER - PKS_KS(Trans-AT-KS) - PKS_AT - PKS_DH2 - cMT - PKS_ER - PKS_KR - PKS_PP
- QCP68973.1: VatL. predicted role: biosynthetic; domain order PKS_KS(Hybrid-KS) - PKS_AT - PKS_KR - PKS_PP
- QCP68968.1: VatM. predicted role: biosynthetic; domain order PKS_KS(Hybrid-KS) - PKS_AT - PKS_DH2 - PKS_ER - PKS_KR - PKS_PP
- QCP68969.1: VatN. predicted role: biosynthetic; domain order Condensation_LCL - AMP-binding - nMT - nMT - PCP - Thioesterase
- QCP68986.1: VatO
- QCP68994.1: VatP. predicted role: biosynthetic, additional; domain order PKS_PP
- QCP68976.1: VatQ. predicted role: biosynthetic; domain order Condensation_LCL - AMP-binding - PCP - Epimerization - TIGR01720 - NRPS-COM_Cterm
- QCP68971.1: VatR. predicted role: biosynthetic; domain order NRPS-COM_Nterm - Condensation_DCL - AMP-binding - nMT - PCP
- QCP68975.1: VatS. predicted role: biosynthetic; domain order Condensation_LCL - AMP-binding - nMT - PCP
- QCP68967.1: VatT. predicted role: biosynthetic; domain order PKS_KS(Hybrid-KS) - PKS_AT - PKS_DH2 - cMT - PKS_KR - PKS_PP
- QCP68970.1: VatU. predicted role: biosynthetic; domain order PKS_KS(Hybrid-KS) - PKS_AT - oMT - PKS_KR - PKS_PP
- QCP68974.1: VatV. predicted role: biosynthetic; domain order PKS_KS(Hybrid-KS) - PKS_AT - PKS_KR - PKS_PP
- QCP68966.1: VatW. predicted role: biosynthetic; domain order PKS_KS(Hybrid-KS) - PKS_AT - PKS_KR - PKS_PP - PKS_KS(Hybrid-KS) - PKS_AT - PKS_PP - Thioesterase
- QCP68988.1: VatX
- QCP68983.1: putative hydrolase
- QCP68984.1: hypothetical protein
- QCP68992.1: transposase
- QCP68991.1: transposase
- QCP68989.1: transposase
- QCP68977.1: response regulator. predicted role: regulatory

References: PMID 31071229, doi:10.1002/ange.201902571